Dusp9 (MGI:MGI:2387107)
Organism: Mus musculus
Type: Gene Ontology causal activity model

Annotated activities:
- Dusp9 has MAP kinase tyrosine/serine/threonine phosphatase activity [PMID 11988087]
- Dusp9 acts causally upstream of or within negative regulation of MAPK cascade [PMID 11988087]
Other statements:
- Dusp9 (located in cytoplasm) [PMID 11988087]